3alpha-hydroxy-3,5-dihydro-ML-236C carboxylate (cpd38154) in ModelSEED biochemistry

formula C18H29O5, charge -1; SMILES C[C@@H]1[C@H](CC[C@@H](O)C[C@@H](O)CC(=O)[O-])[C@H]2CCCCC2=C[C@H]1O; InChIKey XURYLQWHJLNCFX-RLVGIJBXSA-M

ChEBI 142046

Formed in:
- O2 + dihydro-ML-236C carboxylate + reduced [NADPH--hemoprotein reductase] <=> H2O + H+ + 3alpha-hydroxy-3,5-dihydro-ML-236C carboxylate + oxidized [NADPH--hemoprotein reductase] (rxn54327)
Consumed in:
- 3alpha-hydroxy-3,5-dihydro-ML-236C carboxylate => H2O + ML-236C carboxylate (rxn54328)